# Pex5l (peroxisomal biogenesis factor 5-like)

Organism: Rattus norvegicus
Source: PhosphoSitePlus regulatory sites

Modified sites with a known effect (1):
- S237 phosphorylation: ALLSRNHsLEEEFER | function: activity, induced; protein stabilization; molecular association, regulation; intracellular localization | protein binding: HCN1 (induced); CNBD1 (induced) | note: Regulates HCN channel function; interaction of PEX5L with HCN1-CNBD region | PMID 31492750

Protein type: Unknown function
UniProt: Q925N3
